ZFAND6: innate immunity interactions
Curated in InnateDB. Organism: Homo sapiens.

ZFAND6 interacts with UBC (physical association). pull down, epithelial cell, embryonic kidney cell line, PMID 19285159; affinity chromatography technology, PMID 19285159; affinity chromatography technology, PMID 21890473; affinity chromatography technology, PMID 22505724; affinity chromatography technology, PMID 21963094; affinity chromatography technology, PMID 24816145
ZFAND6 physically interacts with UBC (physical interaction). protein array, PMID 19285159; pull down, PMID 19285159; pull down, PMID 23314748